Equation: a 1-O-alkyl-sn-glycero-3-phosphate + acetyl-CoA = a 1-O-alkyl-2-acetyl-sn-glycerol 3-phosphate + CoA
Left side:
- a 1-O-alkyl-sn-glycero-3-phosphate [1-alkyl-sn-glycerol 3-phosphate(2−)]: CHEBI:58014; formula C3H6O6PR, charge -2; SMILES [1*]OC[C@@H](O)COP(=O)([O-])[O-]
- acetyl-CoA [acetyl-CoA(4−)]: CHEBI:57288; formula C23H34N7O17P3S, charge -4; SMILES CC(=O)SCCNC(=O)CCNC(=O)[C@H](O)C(C)(C)COP(=O)([O-])OP(=O)([O-])OC[C@H]1O[C@@H](n2cnc3c(N)ncnc32)[C@H](O)[C@@H]1OP(=O)([O-])[O-]
Right side:
- a 1-O-alkyl-2-acetyl-sn-glycerol 3-phosphate [1-alkyl-2-acetyl-sn-glycerol 3-phosphate(2−)]: CHEBI:58191; formula C5H8O7PR, charge -2; SMILES [1*]OC[C@H](COP(=O)([O-])[O-])OC(C)=O
- CoA [coenzyme A(4−)]: CHEBI:57287; formula C21H32N7O16P3S, charge -4; SMILES CC(C)(COP(=O)([O-])OP(=O)([O-])OC[C@H]1O[C@@H](n2cnc3c(N)ncnc32)[C@H](O)[C@@H]1OP(=O)([O-])[O-])[C@@H](O)C(=O)NCCC(=O)NCCS
Reaction SMILES (left to right): [1*]OC[C@@H](O)COP(=O)([O-])[O-].CC(=O)SCCNC(=O)CCNC(=O)[C@H](O)C(C)(C)COP(=O)([O-])OP(=O)([O-])OC[C@H]1O[C@@H](N2C=NC3=C2N=CN=C3N)[C@H](O)[C@@H]1OP(=O)([O-])[O-]>>[1*]OC[C@H](COP(=O)([O-])[O-])OC(C)=O.CC(C)(COP(=O)([O-])OP(=O)([O-])OC[C@H]1O[C@@H](N2C=NC3=C2N=CN=C3N)[C@H](O)[C@@H]1OP(=O)([O-])[O-])[C@@H](O)C(=O)NCCC(=O)NCCS
Status: approved, chemically balanced.

Literature: PMID:3007498

Enzyme classification: EC 2.3.1.105, alkylglycerophosphate 2-O-acetyltransferase
Gene Ontology function: GO:0047160 alkylglycerophosphate 2-O-acetyltransferase activity
Cross-references: MetaCyc 2.3.1.105-RXN; KEGG R03455
Rhea entry RHEA:18557.
